Reaction catalysed:
- L-seryl-[protein] + ATP = O-phospho-L-seryl-[protein] + ADP + H(+)
- L-threonyl-[protein] + ATP = O-phospho-L-threonyl-[protein] + ADP + H(+)
Rhea reactions: L-seryl-[protein] + ATP = O-phospho-L-seryl-[protein] + ADP + H(+) (RHEA:17989); L-threonyl-[protein] + ATP = O-phospho-L-threonyl-[protein] + ADP + H(+) (RHEA:46608)
Cofactors recorded on its proteins: Ca(2+) (24), Mg(2+) (17)

Swiss-Prot proteins (87 in 24 organisms):
- Aplysia californica (California sea hare): PRKC1 (Q16974), PRKC2 (Q16975)
- Aspergillus fumigatus (strain ATCC MYA-4609 / CBS 101355 / FGSC A1100 / Af293) (Neosartorya fumigata): pkcA (Q4WVG0)
- Aspergillus niger: pkcA (Q00078)
- Bos taurus (Bovine): PRKCA (P04409), PRKCB (P05126), PRKCG (P05128), PKN1 (A1A4I4)
- Caenorhabditis briggsae: dkf-1 (A8XWC4), dkf-2 (A8XQD5), pkc-3 (A8WUG4)
- Caenorhabditis elegans: dkf-1 (Q9XUJ7), dkf-2 (O45818), pkc-1 (P34885), tpa-1 (P34722), pkc-2 (P90980), pkc-3 (Q19266)
- Candida albicans (Yeast): PKC1 (P43057)
- Canis lupus familiaris (Dog) (Canis familiaris): PRKCD (Q5PU49)
- Cochliobolus heterostrophus (Southern corn leaf blight fungus) (Bipolaris maydis): PKC1 (O42632)
- Danio rerio (Zebrafish) (Brachydanio rerio): prkcbb (Q7SY24), prkci (Q90XF2), pkn2 (A7MBL8)
- Drosophila melanogaster (Fruit fly): aPKC (A1Z9X0), Pkc53E (P05130), inaC (P13677), Pkc98E (P13678), Pkcdelta (P83099), Pkn (A1Z7T0)
- Homo sapiens (Human): PRKCA (P17252), PRKCB (P05771), PRKD1 (Q15139), PRKD2 (Q9BZL6), PRKD3 (O94806), PRKCD (Q05655), PRKCE (Q02156), PRKCG (P05129), PRKCI (P41743), PRKCH (P24723), PRKCQ (Q04759), PRKCZ (Q05513), PKN1 (Q16512), PKN2 (Q16513), PKN3 (Q6P5Z2)
- Lytechinus pictus (Painted sea urchin): PKC1 (Q25378)
- Macaca fascicularis (Crab-eating macaque) (Cynomolgus monkey): PRKCG (Q4R4U2)
- Mus musculus (Mouse): Prkca (P20444), Prkcb (P68404), Prkd1 (Q62101), Prkd2 (Q8BZ03), Prkd3 (Q8K1Y2), Prkcd (P28867), Prkce (P16054), Prkcg (P63318), Prkci (Q62074), Prkch (P23298), Prkcq (Q02111), Prkcz (Q02956), Pkn1 (P70268), Pkn2 (Q8BWW9), Pkn3 (Q8K045)
- Neurospora crassa (strain ATCC 24698 / 74-OR23-1A / CBS 708.71 / DSM 1257 / FGSC 987): NCU06544 (P87253)
- Oryctolagus cuniculus (Rabbit): PRKCA (P10102), PRKCB (P05772), PRKCE (P10830), PRKCG (P10829), PRKCZ (O19111)
- Pongo abelii (Sumatran orangutan) (Pongo pygmaeus abelii): PRKCI (Q5R4K9)
- Rattus norvegicus (Rat): Prkca (P05696), Prkcb (P68403), Prkd1 (Q9WTQ1), Prkd2 (Q5XIS9), Prkcd (P09215), Prkce (P09216), Prkcg (P63319), Prkci (F1M7Y5), Prkch (Q64617), Prkcq (Q9WTQ0), Prkcz (P09217), Pkn1 (Q63433), Pkn2 (O08874)
- Saccharomyces cerevisiae (strain ATCC 204508 / S288c) (Baker's yeast): PKC1 (P24583)
- Schizosaccharomyces pombe (strain 972 / ATCC 24843) (Fission yeast): pck1 (P36582), pck2 (P36583)
- Trichoderma reesei (Filamentous fungus) (Hypocrea jecorina): pkc1 (Q99014)
- Xenopus laevis (African clawed frog): prkcb (Q7LZQ8)
- Xenopus tropicalis (Western clawed frog) (Silurana tropicalis): prkcb (A8KBH6)

This is EC 2.7.11.13, protein kinase C.
Other names: calcium/phospholipid dependent protein kinase; calcium-dependent protein kinase C; calcium-independent protein kinase C; cPKC; nPKC; PKC
Class: Transferases (EC 2.-.-.-) > Transferring phosphorus-containing groups (EC 2.7.-.-) > Protein-serine/threonine kinases (EC 2.7.11.-)
Comments:
- A family of serine- and threonine-specific protein kinases that depend on lipids for activity.
- They can be activated by calcium but have a requirement for the second messenger diacylglycerol.
- Members of this group of enzymes phosphorylate a wide variety of protein targets and are known to be involved in diverse cell-signaling pathways.
- Members of the protein kinase C family also serve as major receptors for phorbol esters, a class of tumor promoters.
- Formerly EC 2.7.1.37.
